Major lipid metabolism pathways
Reprogramming lipid metabolism in pediatric cancers. Vinzent L. Lindemann, et al. Oncogenesis. 2026 Dec;15(1). PMC13276031, F1

Fatty acid synthesis produces palmitate, which serves as a precursor for SFAs and MUFAs. Additionally, palmitate fuels protein palmitoylation, a covalent modification that anchors proteins in membranes and plays an important role in signaling and protein trafficking. The mevalonate pathway generates isoprenoids used for tRNA isopentenylation, CoQ synthesis, provitamin K activation, and protein prenylation, as well as cholesterol, which is incorporated into cell membranes. Cholesterol can also be obtained through the receptor-mediated endocytosis of LDL. Extracellular free FAs and the essential PUFAs LA and ALA enter cells via passive diffusion and the membrane transport protein CD36. FATPs facilitate the uptake of long-chain FAs by enhancing their conversion to acyl-CoAs. The Lands cycle modifies the FA composition of phospholipids in membranes. Lipid droplets store TAG, which are hydrolyzed through lipolysis to release FAs when energy demand rises. These FAs enter fatty acid oxidation (FAO), providing reducing equivalents for ATP production and acetyl-CoA, which is condensed with oxaloacetate to form citrate in the TCA cycle. Under specific conditions, mitochondrial citrate is also produced from glutamine via glutaminolysis and reductive carboxylation. Mitochondrial citrate can be exported to the cytosol, where it is converted to acetyl-CoA through ACLY and supports NADPH production through IDH1 or ME1. Cytosolic acetyl-CoA, in addition to fueling FAS and the mevalonate pathway, can also diffuse into the nucleus, where it contributes to epigenetic regulation through histone acetylation. α-KG, a-ketoglutarate; ACC, acetyl-CoA carboxylase 1; ACLY, ATP citrate lyase; ACSL, acyl-CoA synthetase long-chain family member; ACSS2, acyl-CoA synthetase short-chain family member 2; ALA, α-linolenic acid; ATGL, adipose triglyceride lipase; ATP, adenosine triphosphate; CD36, fatty acid translocase; CoQ, coenzyme Q10; CPT1, carnitine palmitoyltransferase 1; CPT2, carnitine palmitoyltransferase 2; DAG, diacylglycerol; DHCR7, 7-dehydrocholesterol reductase; ELOVL, fatty acid elongase; ETC, electron transport chain; FA, fatty acid; FADH2, reduced flavin adenine dinucleotide; FADS, fatty acid desaturase; FASN, fatty acid synthase; FATP, fatty acid transport protein; FPP, farnesyl diphosphate; GGPP, geranylgeranyl diphosphate; HAT, histone acetyltransferase; HDAC, histone deacetylase; HMGCR, 3-hydroxy-3-methylglutaryl-CoA reductase; HSL, hormone-sensitive lipase; IDH1, isocitrate dehydrogenase 1; IPP, isopentenyl diphosphate; LA, linoleic acid; LDL, low-density lipoprotein; LPCAT, lysophosphatidylcholine acyltransferase; MAG, monoacylglycerol; MAGL, monoacylglycerol lipase; ME1, malic enzyme 1; MUFAs, monounsaturated fatty acids; NADH, reduced nicotinamide adenine dinucleotide; NADPH, reduced nicotinamide adenine dinucleotide phosphate; PLA2, phospholipase A2; PUFAs, polyunsaturated fatty acids; SCD, stearoyl-CoA desaturase; SQLE, squalene epoxidase; TAG, triacylglycerol; TCA Cycle, tricarboxylic acid cycle; 7-DHC, 7-dehydrocholesterol. For simplicity, stoichiometry of reactions is not indicated. Created in BioRender. Lindemann, V. (2026) https://BioRender.com/y9y43s0

Automatic matches of the figure's words to Homo sapiens gene names (unchecked): FAS, CD36, DHCR7, MAG, SCD, SQLE, MT-TA, HMGCR, ACSS2, ACLY, IDH1, ME1
